EC 3.2.1.52: beta-N-acetylhexosaminidase (BRENDA) (part 18 of 23)
Reaction: hydrolysis of terminal non-reducing N-acetyl-D-hexosamine residues in N-acetyl-beta-D-hexosaminides

Molecular weight (continued):
- 260000 Da (pH 2.5, fresh enzyme prepatation, meniscus depletion experiments); Homo sapiens [Verpoorte 1974]
- 27000 Da (2 * 27000 + 2 * 34000, SDS-PAGE); Octopus vulgaris [Ceccarini 1983]
- 28000 Da (form I, SDS-PAGE); Trigonella foenum-graecum [Bouquelet 1978]
- 29000 Da (1 * 58000 + 1 * 55000 + 1 * 29000, SDS-PAGE, normal enzyme); Homo sapiens [Kress 1982]
- 29000 Da (gel electrophoresis); Homo sapiens [Kinoshita 1988]
- 29000 Da (hexosaminidase B); Homo sapiens [Dewji 1986]
- 29500 Da (1 * 68000 + 1 * 59600 + 1 * 55600 + 1 * 29500, SDS-PAGE, mucolipidosis enzyme); Homo sapiens [Kress 1982]
- 30000 Da (form IV, SDS-PAGE); Trigonella foenum-graecum [Bouquelet 1978]
- 300000 Da (PAGE); Capsicum annuum [Ghosh 2011]
- 30500 Da (form III, SDS-PAGE); Trigonella foenum-graecum [Bouquelet 1978]
- 313000 Da (gel filtration); Saccharolobus solfataricus [Ferrara 2014]
- 330000 Da (at pH 4.5, gel filtration); Halocynthia roretzi [Uda 1983]
- 33500 Da (gel filtration); Escherichia coli [Yem 1976]
- 34000 Da (2 * 27000 + 2 * 34000, SDS-PAGE); Octopus vulgaris [Ceccarini 1983]
- 36000 Da (1 * 36000, SDS-PAGE); Escherichia coli [Yem 1976]
- 36000 Da (x * 36000, SDS-PAGE); Trichoderma harzianum, Aeromonas sp. [Lisboa De Marco 2004, Lien 2007]
- 37400 Da (gel filtration); Oryza sativa [Jin 2002]
- 38000 Da (SDS-PAGE); Escherichia coli [Yem 1976]
- 45000 Da (1 * 45000, SDS-PAGE); Rhinella arenarum [Martinez 2000]
- 45000-50000 Da (gel filtration); Rhinella arenarum [Martinez 2000]
- 46000 Da (gel filtration); Streptomyces sp. [Trimble 1982]
- 49500 Da (sedimentation equilibrium); Streptomyces sp. [Trimble 1982]
- 50000 Da (SDS-PAGE); Trichinella spiralis [Bruce 2006]
- 51000 Da (1 * 64000 + 1 * 57000 + 1 * 51000, SDS-PAGE); Brassica oleracea [Chang 1998]
- 52000 Da (SDS-PAGE); Streptomyces sp. [Trimble 1982]
- 52000 Da (x * 52000, SDS-PAGE); Oryza sativa [Jin 2002]
- 525000 Da (neutral N-acetylglucosaminidase, gel filtration); Rattus norvegicus [Izumi 1983]
- 53000 Da (1 * 53000 + 1 * 13400, SDS-PAGE); Bos taurus [Khar 1977]
- 53000 Da (lysosomal enzyme, SDS-PAGE); Gallus gallus [Ogawa 1983]
- 54000 Da (1 * 54000 + 1 * 26000, placental enzyme, SDS-PAGE); Homo sapiens [Kress 1982]
- 54000 Da (2 * 54000, recombinant enzyme, SDS-PAGE); Thermotoga neapolitana, Thermotoga maritima MSB8 [Choi 2009]
- 54190 Da (electrospray mass spectroscopy); Cellulomonas fimi [Mayer 2006]
- 55000 Da (1 * 58000 + 1 * 55000 + 1 * 29000, SDS-PAGE, normal enzyme); Homo sapiens [Kress 1982]
- 55000 Da (A and B form: 1 * 55000 + 1 * 25000, SDS-PAGE); Bos taurus [Kitchen 1985]
- 55000 Da (SDS-PAGE); Bipolaris sorokiniana [Geimba 1998]
- 55000 Da (SDS-PAGE, Hex B); Rattus norvegicus [Hall 1992]
- 55000 Da (Western blot analysis); Homo sapiens [Gutternigg 2009]
- 55000 Da (neutral N-acetylgalactosaminidase, SDS-PAGE); Rattus norvegicus [Izumi 1983]
- 55000 Da (recombinant SpHex, western blot analysis); Streptomyces sp. [Mark 1998]
- 55000-62000 Da (Western blot analysis, shorter and longer form); Mus musculus [Gutternigg 2009]
- 55600 Da (1 * 68000 + 1 * 59600 + 1 * 55600 + 1 * 29500, SDS-PAGE, mucolipidosis enzyme); Homo sapiens [Kress 1982]
- 56000 Da (SDS-PAGE); Mizuhopecten yessoensis [Sakai 1993]
- 56000 Da (hexosaminidase A, major components: 1 * 56000 + 1 * 29000, minor components: 26000 - 22000, SDS-PAGE); Homo sapiens [Dewji 1986]
- 57000 Da (1 * 64000 + 1 * 57000 + 1 * 51000, SDS-PAGE); Brassica oleracea [Chang 1998]
- 57500 Da (Ex 2: 1 * 67500 + 1 * 57500, SDS-PAGE); Bombyx mori [Koga 1987]
- 57500 Da (alimentary canal enzyme: 1 * 67500 + 1 * 57500, SDS-PAGE); Bombyx mori [Koga 1987, Koga 1986]
- 58000 Da (1 * 58000 + 1 * 55000 + 1 * 29000, SDS-PAGE, normal enzyme); Homo sapiens [Kress 1982]
- 59600 Da (1 * 68000 + 1 * 59600 + 1 * 55600 + 1 * 29500, SDS-PAGE, mucolipidosis enzyme); Homo sapiens [Kress 1982]
- 60000 Da (2 * 60000, EXC1Y, SDS-PAGE); Trichoderma harzianum [Ramot 2004]
- 60000 Da (2 * 60000, EXC2Y, SDS-PAGE); Trichoderma harzianum [Ramot 2004]
- 60000 Da (SDS-PAGE); Rhipicephalus microplus [Del Pino 1999]
- 60970 Da (electrospray mass spectroscopy); Cellulomonas fimi [Mayer 2006]
- 61000 Da (SDS-PAGE); Bos taurus, Bombyx mori [Sarber 1978, Kimura 1976]
- 61000 Da (SDS-PAGE of de-N-glycosylated Sfhex); Spodoptera frugiperda [Tomiya 2006]
- 61000 Da (x * 61000, calculated from sequence); Arabidopsis thaliana [Strasser 2007]
- 61500 Da (x * 61500, isozyme BmGlcNAcase 2); Bombyx mori [Kokuho 2010]
- 61800 Da (x * 61800, calculated from sequence); Arabidopsis thaliana [Strasser 2007]
- 62000 Da (beta-NAHA-II, 1 * 62000 + 1 * 64000); Pisum sativum [Harley 1987]
- 62000 Da (new form I, after 4 months of storage at 4°C); Trigonella foenum-graecum [Bouquelet 1978]
- 62500 Da (gel filtration); Bos taurus [Sarber 1978]
- 62500 Da (gel filtration, Bio-Gel-60); Lupinus luteus [Pocsi 1990a]
- 63000 Da (SDS-PAGE, Hex A); Rattus norvegicus [Hall 1992]
- 63000 Da (x * 63000, plus x * 8000, glycosylated enzyme catalytic subunit and noncovalently associated propeptide, SDS-PAGE); Aspergillus oryzae [Vanek 2011]
- 64000 Da (1 * 64000 + 1 * 57000 + 1 * 51000, SDS-PAGE); Brassica oleracea [Chang 1998]
- 64000 Da (SDS-PAGE); Penaeus japonicus [Koga 1996]
- 64000 Da (beta-NAHA-II, 1 * 62000 + 1 * 64000); Pisum sativum [Harley 1987]
- 64000 Da (isoenzyme II); Solanum lycopersicum [Jagadeesh 2006]
- 64000 Da (x * 64000, SDS-PAGE); Arabidopsis thaliana [Strasser 2007]
- 64100 Da (gel filtration); Carica papaya [Chen 2011]
- 65000 Da (2 * 65000, catalytic unit, plus 2 * 15000, propeptide, SDS-PAGE); Penicillium oxalicum [Ryslava 2011]
- 65000 Da (SDS-PAGE); Trametes cinnabarina [Ohtakara 1988, Ohtakara 1981]
- 65000 Da (x * 65000, SDS-PAGE); Arabidopsis thaliana [Strasser 2007]
- 65500 Da (2 * 67000, MS and SDS-PAGE, 2 * 65500, sequence analysis); Ostrinia furnacalis [Yang 2008]
- 65600 Da (x * 65600, calculated from sequence); Arabidopsis thaliana [Strasser 2007]
- 66000 Da (SDS-PAGE); Styela plicata [Shigeta 1982]
- 66000 Da (gel filtration); Zea mays [Oikawa 2003]
- 66000 Da (major Hex I2 form: alpha, beta, 1 * 66000 + 1 * 66000, beta chain 2 residues short of being identical to alpha chain, SDS-PAGE); Homo sapiens [Mahuran 1990]
- 67000 Da (2 * 67000, MS and SDS-PAGE, 2 * 65500, sequence analysis); Ostrinia furnacalis [Yang 2008]
- 67000 Da (SDS-PAGE of purified Sfhex); Spodoptera frugiperda [Tomiya 2006]
- 67300 Da (sequence analysis); Tribolium castaneum [Hogenkamp 2008]
- 67400 Da (sequence analysis); Tribolium castaneum [Hogenkamp 2008]
- 67500 Da (Ex 1, homodimer: 2 * 67500); Bombyx mori [Koga 1987, Koga 1986, Kimura 1976]
- 67500 Da (Ex 2: 1 * 67500 + 1 * 57500, SDS-PAGE); Bombyx mori [Koga 1987]
- 67500 Da (alimentary canal enzyme: 1 * 67500 + 1 * 57500, SDS-PAGE); Bombyx mori [Koga 1987, Koga 1986]
- 67500 Da (sequence analysis); Tribolium castaneum [Hogenkamp 2008]
- 68000 Da (1 * 68000 + 1 * 59600 + 1 * 55600 + 1 * 29500, SDS-PAGE, mucolipidosis enzyme); Homo sapiens [Kress 1982]
- 68000 Da (2 * 68000, SDS-PAGE); Penicillium oxalicum, Stachybotrys elegans [Yamamoto 1985, Taylor 2002]
- 68000 Da (egg white-enzyme, SDS-PAGE); Gallus gallus [Ogawa 1983]
- 68000 Da (x * 68000, SDS-PAGE); Arabidopsis thaliana [Strasser 2007]
- 68500 Da (x * 68500, about, SDS-PAGE and amino acid sequence calculation); Coccidioides posadasii [Lunetta 2010]
- 69000 Da (SDS-PAGE); Trichoderma harzianum, Lupinus luteus [Koga 1991, Pocsi 1990a]
- 69000 Da (gel filtration); Gallus gallus [Moon 2002]
- 69000 Da (x * 69000, SDS-PAGE); Aeromonas hydrophila [Lan 2008]
- 69380 Da (amino acid calculation); Vibrio furnissii [Keyhani 1996]
- 70000 Da (1 * 70000, SDS-PAGE); Zea mays [Oikawa 2003]
- 70000 Da (SDS-PAGE); Vibrio furnissii [Keyhani 1996]
- 70000 Da (gel filtration); Conidiobolus lamprauges [Ishikawa 1983]
- 70000 Da (low molecular weight form EII, SDS-PAGE); Mucor fragilis [Yamamoto 1986]
- 72000 Da (form II, gel filtration); Trigonella foenum-graecum [Bouquelet 1978]
- 72000 Da (gel filtration); Phycomyces blakesleeanus [Cohen 1986]
- 72600 Da (sequence analysis); Tribolium castaneum [Hogenkamp 2008]
- 73000 Da (1 * 73000, exochitinase, SDS-PAGE); Aspergillus sp. [Rattanakit 2007]
- 74000 Da (SDS-PAGE); Halocynthia roretzi, Geobacillus stearothermophilus [Uda 1983, Sakai 1994]
- 75000 Da (gel filtration); Geobacillus stearothermophilus, Bacillus sp. (in: Bacteria) [Sakai 1994, Berkeley 1973]
- 75000 Da (sucrose density gradient centrifugation, SDS-PAGE); Bacillus sp. (in: Bacteria) [Berkeley 1973]
- 8000 Da (x * 63000, plus x * 8000, glycosylated enzyme catalytic subunit and noncovalently associated propeptide, SDS-PAGE); Aspergillus oryzae [Vanek 2011]
- 80000 Da (x * 80000, SDS-PAGE); Capsicum annuum [Ghosh 2011]
- 82000 Da (neutral N-acetylgalactosaminidase, sucrose density gradient centrifugation); Rattus norvegicus [Izumi 1983]
- 84000 Da (form I, gel filtration); Trigonella foenum-graecum [Bouquelet 1978]
- 85000 Da (1 * 85000, isoenzyme II, SDS-PAGE); Capsicum annuum [Jagadeesh 2002]
- 88000 Da (neutral N-acetylglucosaminidase, sucrose density gradient centrifugation); Rattus norvegicus [Izumi 1983]
- 92000 Da (SDS-PAGE); Hordeum vulgare [Mitchell 1976]
- 93400 Da (3 * 93400, SDS-PAGE); Saccharolobus solfataricus [Ferrara 2014]
- 93418 Da (3 * 93418, calculated from sequence); Saccharolobus solfataricus [Ferrara 2014]
- 95000 Da (SDS-PAGE); Acremonium persicinum [Eriquez 1979]
- 95000 Da (x * 95000, SDS-PAGE); Serratia marcescens [Kurakake 2003]

pH optimum:
- 2.2 (substrate: p-nitrophenyl-beta-2-acetamido-2-deoxy-D-glucopyranoside); Trametes cinnabarina [Ohtakara 1981]
- 2.5 (substrate: N,N-diacetylchitobiose and p-nitrophenyl-beta-2-acetamido-2-deoxy-D-glucopyranoside); Trametes cinnabarina [Ohtakara 1988]
- 3; Penicillium oxalicum [Ryslava 2011]
- 3 (SpHex wild type); Streptomyces sp. [Mark 1998]
- 3-4.5; Penicillium oxalicum [Yamamoto 1985]
- 3.4 (N-acetylgalactosamnidase activity); Bos taurus [Khar 1977]
- 3.4 (substrate: p-nitrophenyl-beta-2-acetamido-2-deoxy-D-galactopyranoside); Mizuhopecten yessoensis [Sakai 1993]
- 3.5 (and a small peak at pH 5.0); Rhinella arenarum [Martinez 2000]
- 3.5 (extract of mutant strains); Dictyostelium discoideum [Dimond 1974]
- 3.5 (forms I-IV, substrate: phenyl-N-acetyl-beta-D-glucosaminide); Octopus vulgaris [Ceccarini 1983]
- 3.5-4 (substrate: 4-methylumbelliferyl-2-acetamido-2-deoxy-beta-D-glucopyranoside-6-sulfate); Homo sapiens [Den Tandt 1991]
- 3.5-4 (substrate: p-nitrophenyl-beta-2-acetamido-2-deoxy-D-galactopyranoside); Canavalia ensiformis [Li 1970]
- 3.7 (substrate: p-nitrophenyl-beta-2-acetamido-2-deoxy-D-galactopyranoside); Trametes cinnabarina [Ohtakara 1988, Ohtakara 1981]
- 3.7 (substrate: p-nitrophenyl-beta-2-acetamido-2-deoxy-D-glucopyranoside); Mizuhopecten yessoensis [Sakai 1993]
- 3.8 (D246N); Streptomyces sp. [Mark 1998]
- 3.8 (substrate: p-nitrophenyl-beta-2-acetamido-2-deoxy-D-galactopyranoside, N-acetylhexosaminidase); Rattus norvegicus, Bos taurus [Frohwein 1967]
- 4; Gallus gallus, Saccharolobus solfataricus [Moon 2002, Ferrara 2014]
- 4 (hydrolysis of p-nitrophenyl-N-acetylglucosaminide); Trichoderma harzianum [Lisboa De Marco 2004]
- 4 (hydrolysis p-nitrophenyl-2-acetamido-2-deoxy-beta-D-glucopyranoside); Arabidopsis thaliana [Strasser 2007]
- 4 (substrate: p-nitrophenyl-beta-2-acetamido-2-deoxy-D-galactopyranoside); Prunus serotina, Halocynthia roretzi [Poulton 1985, Uda 1983]
- 4 (substrate: p-nitrophenyl-beta-2-acetamido-2-deoxy-D-glucopyranoside); Mugil cephalus, Styela plicata, Oryctolagus cuniculus, Brassica oleracea [DeGaspari 1988, Shigeta 1982, Farooqui 1980, Chang 1998]
- 4-4.5 (substrate: dansyl-Asn(GlcNAc)2Man); Streptomyces sp. [Trimble 1982]
- 4-5 (substrate: p-nitrophenyl-beta-2-acetamido-2-deoxy-D-glucopyranoside, low molecular weight form EII); Mucor fragilis [Yamamoto 1986]
- 4-5.5; Trichoderma harzianum [Koga 1991]
- 4.1-4.3 (substrate: p-nitrophenyl-beta-2-acetamido-2-deoxy-D-galactopyranoside or -glucosaminide); Sus scrofa [Garcia-Alonso 1990]
- 4.2 (both isozymes); Rattus norvegicus [Hall 1992]
- 4.2 (substrate: p-nitrophenyl-beta-2-acetamido-2-deoxy-D-glucopyranoside); Halocynthia roretzi, Rattus norvegicus [Uda 1983, Mian 1979]
- 4.2 (substrate: p-nitrophenyl-beta-2-acetamido-2-deoxy-D-glucopyranoside, N-acetylhexosaminidase); Rattus norvegicus, Bos taurus [Frohwein 1967]
- 4.25 (assay at); Homo sapiens [Ho 2010]
- 4.3; Oryctolagus cuniculus [Andersson 2005]
- 4.3 (N-acetylgalactosaminidase activity); Ovis aries [Woollen 1961]
- 4.4 (N-acetylgalactosaminidase activity); Sclerotinia fructigena [Reyes 1973]
- 4.4 (in citrate phosphate buffer with p-nitrophenyl-N-acetyl-beta-D-glucosamine as substrate); Trichinella spiralis [Bruce 2006]
- 4.4 (substrate: p-nitrophenyl-beta-2-acetamido-2-deoxy-D-galactopyranoside and (N-acetyl-D-glucosamine)3-6); Triticum aestivum [Barber 1989]
- 4.4 (substrate: p-nitrophenyl-beta-2-acetamido-2-deoxy-D-galactopyranoside, form III); Trigonella foenum-graecum [Bouquelet 1978]
- 4.5; Zea mays, Rattus norvegicus, Mus musculus [Oikawa 2003, Gehlhar 2005, Arfi 2006]
- 4.5 (N-acetylglucosamnidase activity); Bos taurus [Khar 1977]
- 4.5 (N-acetylglucosamnidase activity, first optimum); Ovis aries [Woollen 1961]
- 4.5 (activity with p-nitrophenyl-N-acetyl-beta-D-galactosaminide); Oryza sativa [Jin 2002]
- 4.5 (on 4-methylumbelliferyl-beta-D-glucosaminide substrate); Trichomonas vaginalis [Sanon 2005]
- 4.5 (substrate: p-nitrophenyl-beta-2-acetamido-2-deoxy-D-galactopyranoside and -glucopyranoside); Helicella ericetorum [Calvo 1978]
- 4.5 (substrate: p-nitrophenyl-beta-2-acetamido-2-deoxy-D-glucopyranoside); Prunus serotina [Poulton 1985]
- 4.5-5; Bipolaris sorokiniana, Homo sapiens [Geimba 1998, Verpoorte 1974]
- 4.5-5 (all 4 isozymes, substrates: p-nitrophenyl-beta-2-acetamido-2-deoxy-D-glucopyranoside and p-nitrophenyl-beta-2-acetamido-2-deoxy-D-galactopyranoside); Pisum sativum [Harley 1987]
- 4.6 (isoenzyme I); Capsicum annuum [Jagadeesh 2002]
- 4.6 (isoenzyme II); Solanum lycopersicum [Jagadeesh 2006]
- 4.6 (substrate: p-nitrophenyl-beta-2-acetamido-2-deoxy-D-galactopyranoside); Glycine max [Gers-Barlag 1988]
- 4.6 (substrate: p-nitrophenyl-beta-2-acetamido-2-deoxy-D-galactopyranoside, form IV); Trigonella foenum-graecum [Bouquelet 1978]
- 4.6 (substrate: p-nitrophenyl-beta-2-acetamido-2-deoxy-D-glucopyranoside); Acremonium persicinum [Eriquez 1979]
- 4.6-5; Hordeum vulgare [Mitchell 1976]
- 4.7; Rhipicephalus microplus [Del Pino 1999]
- 4.7 (N-acetylglucosamnidase activity, second optimum); Ovis aries [Woollen 1961]
- 4.7 (in a citrate-phosphate buffer); Homo sapiens [Marciniak 2006]
- 4.8; Limulus polyphemus [Jain 1977]
- 4.8 (N-acetylglucosamnidase activity); Turbatrix aceti [Bedi 1984]
- 4.8 (substrate: p-nitrophenyl-beta-2-acetamido-2-deoxy-D-glucopyranoside, form IV); Trigonella foenum-graecum [Bouquelet 1978]
- 5; Leishmania major, Phycomyces blakesleeanus, Stachybotrys elegans, Aeromonas sp., Palythoa caribaeorum, Sotalia fluviatilis, Carica papaya, Palaemon carinicauda [Schlein 1991, Cohen 1986, Taylor 2002, Lien 2007, Souza 2008, Gomes Junior 2010, Chen 2011, Sun 2018]
- 5 (activity against 4-methylumbelliferyl-N,N',N''-triacetylchitotriose (endo-chitinase activity)); Cydia pomonella granulovirus [Daimon 2007]
- 5 (activity with p-nitrophenyl-N-acetyl-beta-D-glucosaminide); Oryza sativa [Jin 2002]
- 5 (extract of wild type strain); Dictyostelium discoideum [Dimond 1974]
- 5 (hydrolysis p-nitrophenyl-2-acetamido-2-deoxy-beta-D-glucopyranoside); Arabidopsis thaliana [Strasser 2007]
- 5 (isoenzyme I); Solanum lycopersicum [Jagadeesh 2006]
- 5 (isoenzyme II); Capsicum annuum [Jagadeesh 2002]
- 5 (isoform Am2301); Akkermansia muciniphila [Wang 2018]
- 5 (substrate: (N-acetyl-D-glucosamine)2); Triticum aestivum [Barber 1989]
- 5 (substrate: 4-methylumbelliferyl-beta-N-acetylglucosaminide or -acetylgalactosaminide, liver and brain enzymes type S); Homo sapiens [Potier 1979]
- 5 (substrate: N,N-diacetylchitobiose); Tremella fuciformis [Sone 1978]
- 5 (substrate: p-nitrophenyl-beta-2-acetamido-2-deoxy-D-galactopyranoside, form II); Trigonella foenum-graecum [Bouquelet 1978]
- 5 (substrate: p-nitrophenyl-beta-2-acetamido-2-deoxy-D-glucopyranoside); Tremella fuciformis, Glycine max [Sone 1978, Gers-Barlag 1988]
- 5 (substrate: p-nitrophenyl-beta-2-acetamido-2-deoxy-D-glucopyranoside, forms II and III); Trigonella foenum-graecum [Bouquelet 1978]

References:
[Sone 1978] Sone, Y.; Misaki, A. Purification and characterization of beta-D-mannosidase and beta-N-acetyl-D-hexosaminidase of Tremella fuciformis (1978), J. Biochem., 83, 1135-1144.
[Izumi 1983] Izumi, T.; Suzuki, K. Neutral beta-N-acetylhexosaminidases of rat brain. Purification and enzymatic and immunological characterization (1983), J. Biol. Chem., 258, 6991-6999.
[Frohwein 1967] Frohwein, Y.Z.; Gatt, S. Isolation of beta-N-acetylhexosaminidase, beta-N-acetylglucosaminidase, and beta-N-acetylgalactosaminidase from calf brain (1967), Biochemistry, 6, 2775-2782.
[Ohtakara 1988] Ohtakara, A. Chitinase and beta-N-acetylhexosaminidase from Pycnoporus cinnabarinus (1988), Methods Enzymol., 161, 462-470.
[Schlein 1991] Schlein, Y.; Jacobosn, R.L.; Shlomai, J. Chitinase secreted by Leishmania in the sandfly vector (1991), Proc. R. Soc. Lond. B Biol. Sci., 245, 121-126.
[Barber 1989] Barber, M.S.; Ride, J.P. Purification and properties of a wheat leaf N-acetyl-beta-D-hexosaminidase (1989), Plant Sci., 60, 163-172.
[Gers-Barlag 1988] Gers-Barlag, H.; Bartz, I.; Ruediger, H. beta-N-Acetylhexosaminidase from soybean (1988), Phytochemistry, 27, 3739-3741.
[Kinoshita 1988] Kinoshita, K.; Taniguchi, N.; Makita, A.; Narita, M.; Oikawa, K. Purification and characterization of beta-N-acetylhexosaminidase I from human placenta (1988), J. Biochem., 104, 827-831.
[DeGaspari 1988] DeGaspari, R.; Li, S.C.; Li, Y.T. A GM2-specific beta-hexosaminidase from the roe of striped mullet (Mugil cephalus) (1988), J. Biol. Chem., 263, 1325-1328.
[Harley 1987] Harley, S.M.; Beevers, L. Isozymes of beta-N-acetylhexosaminidase from pea seeds (Pisum sativum L.) (1987), Plant Physiol., 85, 1118-1122.
[Yamamoto 1986] Yamamoto, K.; Tsuji, Y.; Matsushita, S.; Kumagai, H.; Tochikura, T. Purification and properties of beta-N-acetylhexosaminidase from Mucor fragilis grown in bovine blood (1986), Appl. Environ. Microbiol., 51, 1019-1023.
[Dewji 1986] Dewji, N.N.; De-Keyser, D.R.; Stirling, J.L. Purification and characterization of beta-N-acetylhexosaminidase I2 from human liver (1986), Biochem. J., 234, 157-162.
[Poulton 1985] Poulton, J.E.; Thomas, M.A.; Ottwell, K.K.; McCormick, S.J. Partial purification and characterization of a beta-N-acetylhexosaminidase from black cherry (Prunus serotina Ehrh.) seeds (1985), Plant Sci., 42, 107-114.
[Yamamoto 1985] Yamamoto, K.; Lee, K.M.; Kumagai, H.; Tochikura, T. Purification and characterization of beta-N-acetylhexosaminidase from Penicillium oxalicum (1985), Agric. Biol. Chem., 49, 611-619.
[Ogawa 1983] Ogawa, Y.; Nakamura, R.; Sato, Y. Purification of beta-N-acetylhexosaminidase from egg white abd the microsomal and lysosomal fractions of hen oviduct (1983), Agric. Biol. Chem., 47, 2085-2089.
[Uda 1983] Uda, Y.; Itoh, T. Purification and characterization of beta-N-acetylhexosaminidase from the ascidian, Halocynthia roretzi (1983), J. Biochem., 93, 847-855.
[Kress 1982] Kress, B.C.; Hirani, S.; Freeze, H.H.; Little, L.; Miller, A.L. Mucolipidosis III beta-N-acetyl-D-hexosaminidase A. Purification and properties (1982), Biochem. J., 207, 421-428.
[Shigeta 1982] Shigeta, S.; Matsuda, A.; Oka, S. Purification and characterization of a beta-N-acetylhexosaminidase of sea-squirt (1982), J. Biochem., 92, 163-172.
[Ohtakara 1981] Ohtakara, A.; Yoshida, M.; Murakami, M.; Izumi, T. Purification and characterization of beta-N-acetylhexosaminidase from Pycnoporus cinnabarinus (1981), Agric. Biol. Chem., 45, 239-247.
[Farooqui 1980] Farooqui, A.A.; Srivastava, P.N. Isolation of beta-N-acetylhexosaminidase from rabbit semen and its role in fertilization (1980), Biochem. J., 191, 827-834.
[Potier 1979] Potier, M.; Teitelbaum, J.; Melancon, S.B.; Dallaire, L. Purification and some properties of liver and brain beta-N-acetyl-hexosaminidase S (1979), Biochim. Biophys. Acta, 566, 80-87.
[Eriquez 1979] Eriquez, L.A.; Pisano, M.A. Purification and characterization of an extracellular beta-N-acetylhexosaminidase from Paecilomyces persicinus (1979), J. Bacteriol., 137, 620-626.
[Mian 1979] Mian, N.; Herries, D.G.; Cowen, D.M.; Batte, E.A. The multiple forms and kinetic properties of the N-acetyl-beta-D-hexosaminidases from colonic tumours and mucosa of rats treated with 1,2-dimethylhydrazine (1979), Biochem. J., 177, 319-330.
[Calvo 1978] Calvo, P.; Reglero, A.; Cabezas, J.A. Purification and properties of beta-N-acetylhexosaminidase from the mollusc Helicella ericetorum Muller (1978), Biochem. J., 175, 743-750.
[Sarber 1978] Sarber, R.L.; Distler, J.J.; Jourdian, G.W. beta-N-Acetylhexosaminidase from bovine testes (1978), Methods Enzymol., 50, 520-523.
[Bouquelet 1978] Bouquelet, S.; Spik, G. Properties of four molecular forms of N-acetyl-beta-D-hexosaminidase isolated from germinating seeds of fenugreek (Trigonella foenum graecum) (1978), Eur. J. Biochem., 84, 551-559.
[Li 1970] Li, S.C.; Li, Y.T. Studies on the glycosidases of jack bean meal, III. Crystallisation and properties of beta-N-acetylhexosaminidase (1970), J. Biol. Chem., 245, 5153-5160.
[Del Pino 1999] Del Pino, F.B.; Brandelli, A.; Termignoni, C.; Gonzales, J.C.; Henriques, J.A.P.; Dewes, H. Purification and characterization of beta-N-acetylhexosaminidase from bovine tick Boophilus microplus (Ixodide) larvae (1999), Comp. Biochem. Physiol. B, 123, 193-200.
[Koga 1991] Koga, K.; Iwamoto, Y.; Sakamoto, H.; Hatano, K.; Sano, M.; Kato, I. Purification and characterization of beta-N-acetylhexosaminidase from Trichoderma harzianum (1991), Agric. Biol. Chem., 55, 2817-2823.
[Mark 1998] Mark, B.L.; Wasney, G.A.; Salo, T.J.S.; Khan, A.M.; Cao, Z.; Robbins, P.W.; James, M.N.G.; Triggs-Raine, B.L. Structural and functional characterization of Streptomyces plicatus beta-N-acetylhexosaminidase by comparative molecular modeling and site-directed mutagenesis (1998), J. Biol. Chem., 273, 19618-19624.
[Keyhani 1996] Keyhani, N.O.; Roseman, S. The chitin catabolic cascade in the marine bacterium Vibrio furnissii: Molecular cloning, isolation, and characterization of a periplasmic beta-N-acetylhexosaminidase (1996), J. Biol. Chem., 271, 33425-33432.
[Garcia-Alonso 1990] Garcia-Alonso, J.; Reglero, A.; Cabezas, J.A. Purification and properties of beta-N-acetylhexosaminidase A from pig brain (1990), Int. J. Biochem., 22, 645-651.
[Chang 1998] Chang, C.T.; Young, F.P.; Chang, M.H.; Sung, H.Y. Purification and properties of beta-N-acetylhexosaminidase from cabbage (1998), Biochem. Mol. Biol. Int., 45, 371-380.
[Hall 1992] Hall, J.C.; Kochins, J.G.; Perez, F.M. Purification and characterization of N-acetyl-beta-D-hexosaminidase in different anatomical regions of the adult rat epididymis (1992), Biochem. Int., 28, 613-620.
[Geimba 1998] Geimba, M.P.; Riffel, A.; Brandelli, A. Purification and characterization of beta-N-acetylhexosaminidase from the phytopathogenic fungus Bipolaris sorokiniana (1998), J. Appl. Microbiol., 85, 708-714.
[Sakai 1993] Sakai, T.; Nakanishi, Y.; Kato, I. Purification and characterization of beta-N-acetyl-D-hexosaminidase from the mid-gut gland of scallop (Patinopecten yessoensis) (1993), Biosci. Biotechnol. Biochem., 57, 965-968.
[Sakai 1994] Sakai, K.; Narihara, M.; Kasama, Y.; Wakayama, M.; Moriguchi, M. Purification and characterization of thermostable beta-N-acetylhexosaminidase of Bacillus stearothermophilus CH-4 isolated from chitin-containing compost (1994), Appl. Environ. Microbiol., 60, 2911-2915.
[Koga 1996] Koga, D.; Hoshika, H.; Matsushita, M.; Tanaka, A.; Ide, A.; Kono, M. Purification and characterization of beta-N-acetylhexosaminidase from the liver of a prawn, Penaeus japonicus (1996), Biosci. Biotechnol. Biochem., 60, 194-199.
[Pocsi 1990a] Pocsi, I.; Kiss, L.; Nanasi, P. Studies on the N-acetyl-beta-D-hexosaminidase B from germinating Lupinus luteus L. seeds: I. Purification and characterization (1990), Biochim. Biophys. Acta, 1039, 110-118.
[Den Tandt 1991] Den Tandt, W.R.; Scharpe, S. Characteristics of hexosaminidase A in homogenates of white blood cells using methylumbelliferyl-N-acetyl-beta-D-glucosaminide-6-sulphate as substrate (1991), Clin. Chim. Acta, 199, 231-236.
[Mahuran 1990] Mahuran, D.J. Characterization of human placental beta-hexosaminidase I2: Proteolytic processing intermediates of hexosaminidase A (1990), J. Biol. Chem., 265, 6794-6799.
[Koga 1987] Koga, D.; Shimazaki, C.; Yamamoto, K.; Inoue, K.; Kimura, S.; Ide, A. beta-N-Acetyl-D-glucosaminidases from integument of the silkworm, Bombyx mori: Comparative biochemistry with the pupal alimentary canal enzyme (1987), Agric. Biol. Chem., 51, 1679-1681.
[Koga 1986] Koga, D.; Nakashima, M.; Matsukara, T.; Kimura, S.; Ide, A. Purification and properties of beta-N-acetyl-D-glucosaminidase from alimentary canal of the silkworm, Bombyx mori (1986), Agric. Biol. Chem., 50, 2357-2368.
[Cohen 1986] Cohen, R.J. beta-N-Acetylglucosaminidase from Phycomyces blakesleeanus (1986), Plant Sci., 43, 93-101.
[Kitchen 1985] Kitchen, B.J.; Masters, C.J. Purification and properties of bovine mammary gland N-acetyl-beta-D-glucosaminidase (1985), Biochim. Biophys. Acta, 831, 125-132.
[Bedi 1984] Bedi, G.S.; Shah, R.H.; Bahl, O.P. Studies on Turbatrix aceti beta-N-acetylglucosaminidase. 1.Purification and physicochemical characterization (1984), Arch. Biochem. Biophys., 233, 237-250.
[Ceccarini 1983] Ceccarini, C.; D'Aniello, A.; Cacace, M.G.; Atkinson, P.H. Purification and characterization of a beta-N-acetylglucosaminidase from Octopus vulgaris. Determination of specificity by using 360-MHz 1H-NMR spectroscopy (1983), Eur. J. Biochem., 132, 469-476.
[Ishikawa 1983] Ishikawa, F.; Oishi, K.; Aida, K. Purification and immunological properties of chitin-binding hemagglutinin and beta-N-acetylglucosaminidase produced by Conidiobolus lamprauges (1983), Agric. Biol. Chem., 47, 149-151.
[Khar 1977] Khar, A.; Anand, S.R. Studies on the glycosidases of semen. Purification and properties of beta-N-acetylglucosaminidase from bull sperm (1977), Biochim. Biophys. Acta, 483, 141-151.
[Jain 1977] Jain, R.S.; Binder, R.L.; Walz, C.; Buck, C.A.; Warren, L. Purification of beta-N-acetyl-D-glucosaminidase of the horseshoe crab by affinity chromatography (1977), J. Chromatogr., 136, 141-146.
[Kimura 1976] Kimura, S. Insect haemolymph exo-beta-N-acetylglucosaminidase from Bombyx mori (1976), Biochim. Biophys. Acta, 446, 399-406.
[Yem 1976] Yem, D.W.; Wu, H.C. Purification and properties of beta-N-acetylglucosaminidase from Escherichia coli (1976), J. Bacteriol., 125, 324-331.
[Dimond 1974] Dimond, R.L.; Loomis, W.F. Vegetative isozyme of N-acetylglucosaminidase in Dictyostelium discoideum (1974), J. Biol. Chem., 249, 5628-5632.
[Verpoorte 1974] Verpoorte, J.A. Isolation and characterization of the major beta-N-acetyl-D-glucosaminidase from human plasma (1974), Biochemistry, 13, 793-799.
[Berkeley 1973] Berkeley, R.C.W.; Brewer, S.J.; Ortiz, J.M.; Gillespie, J.B. An exo-beta-N-acetylglucosaminidase from Bacillus subtilis B. Characterization (1973), Biochim. Biophys. Acta, 309, 157-168.
[Reyes 1973] Reyes, F.; Byrde, R.J. Partial purification and properties of a beta-N-acetylglucosaminidase from the fungus Sclerotina fructigena (1973), Biochem. J., 131, 381-388.
[Mitchell 1976] Mitchell, E.D.; Houston, C.W.; Latimer, S.B. Purification and properties of a beta-N-acteylaminoglucohydrolase from malted barley (1976), Phytochemistry, 15, 1869-1871.
[Trimble 1982] Trimble, R.B.; Tarentino, A.L.; Evans Aumick, G.; Maley, F. endo-beta-N-Acetylglucosaminidase L from Streptomyces plicatus (1982), Methods Enzymol., 83, 603-610.
[Woollen 1961] Woollen, J.W.; Heymorth, R.; Walker, P.G. Studies on glucosaminidases. 3. Testicular N-acetyl-beta-D-glucosaminidase and N-acetyl-beta-D-galactosaminidase (1961), Biochem. J., 78, 111-116.
[Moon 2002] Moon, J.K.; Han, B.K.; Jo, D.H. Purification and characterization of a N-acetyl-beta-D-hexosaminidase from broiler serum (2002), Adv. Chitin Sci., 6, 271-272.
[Lisboa De Marco 2004] Lisboa De Marco, J.; Valadares-Inglis, M.C.; Felix, C.R. Purification and characterization of an N-acetylglucosaminidase produced by a Trichoderma harzianum strain which controls Crinipellis perniciosa (2004), Appl. Microbiol. Biotechnol., 64, 70-75.
[Taylor 2002] Taylor, G.; Jabaji-Hare, S.; Charest, P.M.; Khan, W. Purification and characterization of an extracellular exochitinase, beta-N-acetylhexosaminidase, from the fungal mycoparasite Stachybotrys elegans (2002), Can. J. Microbiol., 48, 311-319.
[Ramot 2004] Ramot, O.; Viterbo, A.; Friesem, D.; Oppenheim, A.; Chet, I. Regulation of two homodimer hexosaminidases in the mycoparasitic fungus Trichoderma asperellum by glucosamine (2004), Curr. Genet., 45, 205-213.
[Kurakake 2003] Kurakake, M.; Goto, T.; Ashiki, K.; Suenaga, Y.; Komaki, T. Synthesis of new glycosides by transglycosylation of N-acetylhexosaminidase from Serratia marcescens YS-1 (2003), J. Agric. Food Chem., 51, 1701-1705.
[Jin 2002] Jin, Y.L.; Jo, Y.Y.; Kim, K.Y.; Shim, J.H.; Kim, Y.W.; Park, R.D. Purification and characterization of beta-N-acetylhexosaminidase from rice seeds (2002), J. Biochem. Mol. Biol., 35, 313-319.
[Oikawa 2003] Oikawa, A.; Itoh, E.; Ishihara, A.; Iwamura, H. Purification and characterization of beta-N-acetylhexosaminidase from maize seedlings (2003), J. Plant Physiol., 160, 991-999.
[Martinez 2000] Martinez, M.L.; Martelotto, L.; Cabada, M.O. Purification and biological characterization of N-acetyl-beta-D-glucosaminidase from Bufo arenarum spermatozoa (2000), Mol. Reprod. Dev., 57, 194-203.
[Jagadeesh 2002] Jagadeesh, B.H.; Prabha, T.N. beta-Hexosaminidase, an enzyme from ripening bell capsicum (Capsicum annuum var variata) (2002), Phytochemistry, 61, 295-300.
[Sanon 2005] Sanon, A.; Tournaire-Arellano, C.; El Hage, S.Y.; Bories, C.; Caujolle, R.; Loiseau, P.M. N-acetyl-beta-D-hexosaminidase from Trichomonas vaginalis: substrate specificity and activity of inhibitors (2005), Biomed. Pharmacother., 59, 245-248.
[Mayer 2006] Mayer, C.; Vocadlo, D.J.; Mah, M.; Rupitz, K.; Stoll, D.; Warren, R.A.; Withers, S.G. Characterization of a beta-N-acetylhexosaminidase and a beta-N-acetylglucosaminidase/beta-glucosidase from Cellulomonas fimi (2006), FEBS J., 273, 2929-2941.
[Andersson 2005] Andersson, S.V.; Sjoegren, E.C.; Magnusson, C.; Gierow, J.P. Sequencing, expression, and enzymatic characterization of beta-hexosaminidase in rabbit lacrimal gland and primary cultured acinar cells (2005), Glycobiology, 15, 211-220.
[Gehlhar 2005] Gehlhar, K.; Peters, M.; Brockmann, K.; van Schijndel, H.; Bufe, A. Characterization of modified allergen extracts by in vitro beta-hexosaminidase release from rat basophils (2005), Int. Arch. Allergy Immunol., 136, 311-319.
[Tomiya 2006] Tomiya, N.; Narang, S.; Park, J.; Abdul-Rahman, B.; Choi, O.; Singh, S.; Hiratake, J.; Sakata, S.; Betenbaugh, M.J.; Palter, K.B.; Lee, Y.C. Purification, characterization, and cloning of a spodoptera frugiperda SF9 beta-N-acetylhexosaminidase that hydrolyzes terminal N-acetylglucosamine on N-glycan core (2006), J. Biol. Chem., 281, 19545-19560.
[Arfi 2006] Arfi, A.; Zisling, R.; Richard, E.; Batista, L.; Poenaru, L.; Futerman, A.H.; Caillaud, C. Reversion of the biochemical defects in murine embryonic Sandhoff neurons using a bicistronic lentiviral vector encoding hexosaminidase alpha and beta (2006), J. Neurochem., 96, 1572-1579.
[Bruce 2006] Bruce, A.F.; Gounaris, K. Characterisation of a secreted N-acetyl-beta-hexosaminidase from Trichinella spiralis (2006), Mol. Biochem. Parasitol., 145, 84-93.
[Daimon 2007] Daimon, T.; Katsuma, S.; Kang, W.K.; Shimada, T. Functional characterization of chitinase from Cydia pomonella granulovirus (2007), Arch. Virol., 152, 1655-1664.
[Lien 2007] Lien, T.S.; Yu, S.T.; Wu, S.T.; Too, J.R. Induction and purification of a thermophilic chitinase produced by Aeromonas sp. DYU-Too7 using glucosamine (2007), Biotechnol. Bioprocess Eng., 12, 610-617.
[Marciniak 2006] Marciniak, J.; Zalewska, A.; Popko, J.; Zwierz, K. Optimization of an enzymatic method for the determination of lysosomal N-acetyl-beta-D-hexosaminidase and beta-glucuronidase in synovial fluid (2006), Clin. Chem. Lab. Med., 44, 933-937.
[Jagadeesh 2006] Jagadeesh, B.H.; Prabha, T.N.; Srinivasan, K. Multiple forms of beta-hexosaminidase in ripening tomato (Lycopersicum esculentum L.) (2006), Indian J. Plant Physiol., 11, 13-19.
[Rattanakit 2007] Rattanakit, N.; Yano, S.; Plikomol, A.; Wakayama, M.; Tachiki, T. Purification of Aspergillus sp. S1-13 chitinases and their role in saccharification of chitin in mash of solid-state culture with shellfish waste (2007), J. Biosci. Bioeng., 103, 535-541.
[Strasser 2007] Strasser, R.; Bondili, J.S.; Schoberer, J.; Svoboda, B.; Liebminger, E.; Gloessl, J.; Altmann, F.; Steinkellner, H.; Mach, L. Enzymatic properties and subcellular localization of Arabidopsis beta-N-acetylhexosaminidases (2007), Plant Physiol., 145, 5-16.
[Souza 2008] Souza, D.S.; Grossi-de-Sa, M.F.; Silva, L.P.; Franco, O.L.; Gomes-Junior, J.E.; Oliveira, G.R.; Rocha, T.L.; Magalhaes, C.P.; Marra, B.M.; Grossi-de-Sa, M.; Romano, E.; de Sa, C.M.; Kombrink, E.; Jimenez, A.V.; Abreu, L.R. Identification of a novel beta-N-acetylhexosaminidase (Pcb-NAHA1) from marine Zoanthid Palythoa caribaeorum (Cnidaria, Anthozoa, Zoanthidea) (2008), Protein Expr. Purif., 58, 61-69.
[Gutternigg 2009] Gutternigg, M.; Rendic, D.; Voglauer, R.; Iskratsch, T.; Wilson, I.B. Mammalian cells contain a second nucleocytoplasmic hexosaminidase (2009), Biochem. J., 419, 83-90.
[Lan 2008] Lan, X.; Zhang, X.; Kodaira, R.; Zhou, Z.; Shimosaka, M. Gene cloning, expression, and characterization of a second beta-N-acetylglucosaminidase from the chitinolytic bacterium Aeromonas hydrophila strain SUWA-9 (2008), Biosci. Biotechnol. Biochem., 72, 492-498.
[Yang 2008] Yang, Q.; Liu, T.; Liu, F.; Qu, M.; Qian, X. A novel beta-N-acetyl-D-hexosaminidase from the insect Ostrinia furnacalis (Guenee) (2008), FEBS J., 275, 5690-5702.
[Hogenkamp 2008] Hogenkamp, D.G.; Arakane, Y.; Kramer, K.J.; Muthukrishnan, S.; Beeman, R.W. Characterization and expression of the beta-N-acetylhexosaminidase gene family of Tribolium castaneum (2008), Insect Biochem. Mol. Biol., 38, 478-489.
[Ho 2010] Ho, C.W.; Popat, S.D.; Liu, T.W.; Tsai, K.C.; Ho, M.J.; Chen, W.H.; Yang, A.S.; Lin, C.H. Development of GlcNAc-inspired iminocyclitiols as potent and selective N-acetyl-beta-hexosaminidase inhibitors (2010), Chem. Biol., 5, 489-497.
[Kokuho 2010] Kokuho, T.; Yasukochi, Y.; Watanabe, S.; Inumaru, S. Molecular cloning and expression profile analysis of a novel beta-D-N-acetylhexosaminidase of domestic silkworm (Bombyx mori) (2010), Genes Cells, 15, 525-536.
[Choi 2009] Choi, K.H.; Seo, J.Y.; Park, K.M.; Park, C.S.; Cha, J. Characterization of glycosyl hydrolase family 3 beta-N-acetylglucosaminidases from Thermotoga maritima and Thermotoga neapolitana (2009), J. Biosci. Bioeng., 108, 455-459.
[Lunetta 2010] Lunetta, J.M.; Johnson, S.M.; Pappagianis, D. Molecular cloning, characterization and expression analysis of two beta-N-acetylhexosaminidase homologs of Coccidioides posadasii (2010), Med. Mycol., 48, 744-756.
[Gomes Junior 2010] Gomes Junior, J.E.; Souza, D.S.; Nascimento, R.M.; Lima, A.L.; Melo, J.A.; Rocha, T.L.; Miller, R.N.; Franco, O.L.; Grossi-de-Sa, M.F.; Abreu, L.R. Purification and characterization of a liver-derived beta-N-acetylhexosaminidase from marine mammal Sotalia fluviatilis (2010), Protein J., 29, 188-194.
[Vanek 2011] Vanek, O.; Brynda, J.; Hofbauerova, K.; Kukacka, Z.; Pachl, P.; Bezouska, K.; Rezacova, P. Crystallization and diffraction analysis of beta-N-acetylhexosaminidase from Aspergillus oryzae (2011), Acta Crystallogr. Sect. F, 67, 498-503.
[Ryslava 2011] Ryslava, H.; Kalendova, A.; Doubnerova, V.; Skocdopol, P.; Kumar, V.; Kukacka, Z.; Pompach, P.; Vanek, O.; Slamova, K.; Bojarova, P.; Kulik, N.; Ettrich, R.; Kren, V.; Bezouska, K. Enzymatic characterization and molecular modeling of an evolutionarily interesting fungal beta-N-acetylhexosaminidase (2011), FEBS J., 278, 2469-2484.
[Chen 2011] Chen, L.; Chung, Y.; Chang, Y.; Chang, C. Characterisation of a ?-N-acetylhexosaminidase from a commercial papaya latex preparation (2011), Food Chem., 124, 1404-1410.
[Ghosh 2011] Ghosh, S.; Meli, V.S.; Kumar, A.; Thakur, A.; Chakraborty, N.; Chakraborty, S.; Datta, A. The N-glycan processing enzymes alpha-mannosidase and beta-D-N-acetylhexosaminidase are involved in ripening-associated softening in the non-climacteric fruits of capsicum (2011), J. Exp. Bot., 62, 571-582.
[Ferrara 2014] Ferrara, M.C.; Cobucci-Ponzano, B.; Carpentieri, A.; Henrissat, B.; Rossi, M.; Amoresano, A.; Moracci, M. The identification and molecular characterization of the first archaeal bifunctional exo-beta-glucosidase/N-acetyl-beta-glucosaminidase demonstrate that family GH116 is made of three functionally distinct subfamilies (2014), Biochim. Biophys. Acta, 1840, 367-377.
[Wang 2018] Wang, M.; Zhang, X.Y.; Guo, R.R.; Cai, Z.P.; Hu, X.C.; Chen, H.; Wei, S.; Voglmeir, J.; Liu, L. Cloning, purification and biochemical characterization of two beta-N-acetylhexosaminidases from the mucin-degrading gut bacterium Akkermansia muciniphila (2018), Carbohydr. Res., 457, 1-7 .
[Sun 2018] Sun, Y.; Zhang, J.; Xiang, J. Molecular characterization and function of beta-N-acetylglucosaminidase from ridgetail white prawn Exopalaemon carinicauda (2018), Gene, 648, 12-20 .